Lysine Metabolism in Escherichia coli O157:H7 str. TW14359
Subsystem of iECSP_1301, a genome-scale metabolic model of Escherichia coli O157:H7 str. TW14359. It holds 3 reactions and 3 genes.

1. Piperideine dehydrogenase (PPRDNDH), EC 1.5.1
   2 H2O + NAD+ + Piperideine => 5-Aminopentanoate + H+ + NADH  (cytosol)
   Genes: garR
   MetaNetX MNXR103138

2. Glutarate-semialdehyde:NAD+ oxidoreductase (OXPTNDH), EC 1.2.1.20
   H2O + NAD+ + 5-Oxopentanoate <=> Glutarate + 2 H+ + NADH  (cytosol)
   Genes: gabD
   Rhea 12065, 12064; KEGG R02401; MetaNetX MNXR102248

3. Glutaryl-CoA synthetase (GLCOAS), EC 6.2.1.6
   ATP + CoA + Glutarate => ADP + Glutaryl-CoA mitochondria + Phosphate  (cytosol)
   Genes: sucD
   Rhea 14172, 14169; KEGG R02402; MetaNetX MNXR100212

Genes: garR, gabD, sucD